Pathway: oxidative phosphorylation
Organism: Alkalihalophilus pseudofirmus (strain ATCC BAA-2126 / JCM 17055 / OF4) (Bacillus pseudofirmus)

Class: Energy metabolism

Member: Cytochrome c oxidase subunit 1, gene ctaD (BpOF4_00910), UniProt Q04440, EC 7.1.1.9
  4 Fe(II)-[cytochrome c] + O2 + 8 H(+)(in) = 4 Fe(III)-[cytochrome c] + 2 H2O + 4 H(+)(out) [RHEA:11436]
  Location: Cell membrane; Multi-pass membrane protein
  Function: Cytochrome c oxidase is the component of the respiratory chain that catalyzes the reduction of oxygen to water. Subunits 1-3 form the functional core of the enzyme complex. CO I is the catalytic subunit of the enzyme. Electrons originating in cytochrome c are transferred via the copper A center of subunit 2 and heme A of subunit 1 to the bimetallic center formed by heme A3 and copper B.
